MNXR94716: 1-alpha,24R,25-Vitamin D-hydroxylase (D2)

Reaction: H(+) + O2 + 1alpha,25-dihydroxyvitamin D2 + NADPH = NADP(+) + (24R)-1alpha,24,25-Trihydroxyvitamin D2 + H2O
Mass and charge balanced.

The same reaction in each source database:
- BiGG 1a_25VITD2Hm (1-alpha,24R,25-Vitamin D-hydroxylase (D2)): H2O H2O + Nicotinamide adenine dinucleotide phosphate + 1-alpha,24R,25-Trihydroxyvitamin D2 = H+ + Nicotinamide adenine dinucleotide phosphate - reduced + O2 O2 + 1-alpha,25-Dihydroxyvitamin D2
- VMH 1a_25VITD2Hm: O2 + h + Nicotinamide adenine dinucleotide phosphate - reduced + 1-alpha,25-Dihydroxyvitamin D2 => Water + 1-alpha,24R,25-Trihydroxyvitamin D2 + Nicotinamide adenine dinucleotide phosphate
